Organism: Salmonella paratyphi C (strain RKS4594)

Member: Chitooligosaccharide deacetylase, gene chbG (SPC_2413), UniProt C0Q659, EC 3.5.1.105
  N,N'-diacetylchitobiose + H2O = N-acetyl-beta-D-glucosaminyl-(1->4)-D-glucosamine + acetate [RHEA:27469]
  diacetylchitobiose-6'-phosphate + H2O = N'-monoacetylchitobiose-6'-phosphate + acetate [RHEA:35083]
  Cofactors: Mg(2+)
  Location: Cytoplasm
  Function: Involved in the degradation of chitin. ChbG is essential for growth on the acetylated chitooligosaccharides chitobiose and chitotriose but is dispensable for growth on cellobiose and chitosan dimer, the deacetylated form of chitobiose. Deacetylation of chitobiose-6-P and chitotriose-6-P is necessary for both the activation of the chb promoter by the regulatory protein ChbR and the hydrolysis of phosphorylated beta-glucosides by the phospho-beta-glucosidase ChbF. Catalyzes the removal of only one acetyl group from chitobiose-6-P to yield monoacetylchitobiose-6-P, the inducer of ChbR and the substrate of ChbF.
  Evidence for the pathway: by sequence model

Pathway: chitin degradation (glycan degradation) in Salmonella paratyphi C (strain RKS4594).
